Glucose (part 6 of 16)
Mus musculus, Comparative Toxicogenomics Database, MeSH D005947

- [lard co-treated with Cholesterol, Dietary co-treated with Dietary Sucrose co-treated with Fructose co-treated with Glucose] results in increased expression of IGLV2 mRNA (PMID 37567420)
- [lard co-treated with Cholesterol, Dietary co-treated with Dietary Sucrose co-treated with Fructose co-treated with Glucose co-treated with Glyphosate] results in increased expression of IGTP mRNA (PMID 37567420)
- fucoxanthin inhibits the reaction [Glucose results in increased expression of IIGP1 mRNA] (PMID 33448797)
- [lard co-treated with Cholesterol, Dietary co-treated with Dietary Sucrose co-treated with Fructose co-treated with Glucose co-treated with 2,4-Dichlorophenoxyacetic Acid] results in increased expression of IIGP1 mRNA (PMID 37567420)
- IKBKB protein affects the reaction [Particulate Matter promotes the reaction [Glucose results in increased secretion of INS1 protein]] (PMID 31095431)
- 2-chloro-4'-methoxychalcone inhibits the reaction [Glucose results in increased expression of IL12B mRNA] (PMID 21988173)
- [lard co-treated with Cholesterol, Dietary co-treated with Dietary Sucrose co-treated with Fructose co-treated with Glucose co-treated with 2,4-Dichlorophenoxyacetic Acid] results in increased expression of IL12B mRNA (PMID 37567420)
- [lard co-treated with Cholesterol, Dietary co-treated with Dietary Sucrose co-treated with Fructose co-treated with Glucose] results in decreased expression of IL12RB2 mRNA (PMID 37567420)
- Cycloheximide inhibits the reaction [Glucose results in increased secretion of IL17A protein] (PMID 18310510)
- Dactinomycin inhibits the reaction [Glucose results in increased secretion of IL17A protein] (PMID 18310510)
- Resveratrol inhibits the reaction [Glucose results in increased expression of IL17A mRNA] (PMID 18310510)
- Resveratrol inhibits the reaction [Glucose results in increased secretion of IL17A protein] (PMID 18310510)
- Hirudins inhibits the reaction [Glucose results in increased secretion of IL18 protein] (PMID 34212273)
- [lard co-treated with Cholesterol, Dietary co-treated with Dietary Sucrose co-treated with Fructose co-treated with Glucose co-treated with Glyphosate] results in increased expression of IL18RAP mRNA (PMID 37567420)
- [lard co-treated with Cholesterol, Dietary co-treated with Dietary Sucrose co-treated with Fructose co-treated with Glucose] results in decreased expression of IL18RAP mRNA (PMID 37567420)
- 2-chloro-4'-methoxychalcone inhibits the reaction [Glucose results in increased expression of IL1B mRNA] (PMID 21988173)
- 3-((6-(2-methoxyphenyl)pyrimidin-4-yl)amino)phenyl)methane sulfonamide inhibits the reaction [Glucose results in increased expression of IL1B mRNA] (PMID 33631230)
- Acetylcysteine inhibits the reaction [Glucose results in increased expression of IL1B protein] (PMID 27783111)
- atractylenolide III inhibits the reaction [[Oxygen deficiency co-treated with Glucose deficiency] results in increased expression of IL1B protein] (PMID 39326406)
- [cobaltiprotoporphyrin co-treated with IL1B protein] affects the susceptibility to Glucose (PMID 15194409)
- diphenyleneiodonium inhibits the reaction [Glucose promotes the reaction [Particulate Matter results in increased expression of and results in increased cleavage of IL1B protein]] (PMID 37919797)
- Edaravone inhibits the reaction [[Oxygen deficiency co-treated with Glucose deficiency] results in increased expression of IL1B protein] (PMID 39326406)
- [Glucose co-treated with lipopolysaccharide, Escherichia coli O111 B4] results in increased secretion of IL1B protein (PMID 29753610)
- Glucose inhibits the reaction [IL1B protein results in increased expression of MMP1 mRNA] (PMID 30098273)
- Glucose inhibits the reaction [IL1B protein results in increased expression of MMP1 protein] (PMID 30098273)
- Glucose inhibits the reaction [IL1B protein results in increased phosphorylation of JUN protein] (PMID 30098273)
- Glucose inhibits the reaction [IL1B protein results in increased phosphorylation of MAPK1 protein] (PMID 30098273)
- Glucose inhibits the reaction [IL1B protein results in increased phosphorylation of MAPK3 protein] (PMID 30098273)
- Glucose inhibits the reaction [IL1B protein results in increased phosphorylation of PTK2 protein] (PMID 30098273)
- Glucose promotes the reaction [Fatty Acids, Nonesterified results in increased expression of IL1B protein] (PMID 39059604)
- Glucose promotes the reaction [Particulate Matter results in increased expression of and results in increased cleavage of IL1B protein] (PMID 37919797)
- Glucose promotes the reaction [Particulate Matter results in increased expression of IL1B mRNA] (PMID 37919797)
- Hirudins inhibits the reaction [Glucose results in increased secretion of IL1B protein] (PMID 34212273)
- IL1B protein inhibits the reaction [Glucose results in increased expression of INS2 mRNA alternative form] (PMID 22558381)
- IL1B protein inhibits the reaction [Glucose results in increased expression of MAFA mRNA] (PMID 22558381)
- IL1B protein inhibits the reaction [Glucose results in increased expression of PDX1 mRNA] (PMID 22558381)
- imeglimin inhibits the reaction [Glucose results in increased expression of IL1B mRNA] (PMID 38334676)
- imeglimin inhibits the reaction [Glucose results in increased secretion of IL1B protein] (PMID 38334676)
- jujuboside A inhibits the reaction [Glucose promotes the reaction [Fatty Acids, Nonesterified results in increased expression of IL1B protein]] (PMID 39059604)
- [Oxygen deficiency co-treated with Glucose deficiency] results in increased expression of IL1B protein (PMID 39326406)
- Silymarin inhibits the reaction [[Glucose co-treated with lipopolysaccharide, Escherichia coli O111 B4] results in increased secretion of IL1B protein] (PMID 29753610)
- [lard co-treated with Cholesterol, Dietary co-treated with Dietary Sucrose co-treated with Fructose co-treated with Glucose] results in increased expression of IL1RN mRNA (PMID 37567420)
- dorsomorphin affects the reaction [IL22 protein inhibits the reaction [Bucladesine results in increased abundance of Glucose]] (PMID 26064446)
- dorsomorphin inhibits the reaction [IL22 protein results in decreased abundance of Glucose] (PMID 26064446)
- IL22 protein inhibits the reaction [Bucladesine results in increased abundance of Glucose] (PMID 26064446)
- IL22 protein inhibits the reaction [Pyruvic Acid results in increased abundance of Glucose] (PMID 26064446)
- IL22 protein inhibits the reaction [Streptozocin results in increased abundance of Glucose] (PMID 26064446)
- IL22 protein results in decreased abundance of Glucose (PMID 26064446)
- STAT3 gene mutant form inhibits the reaction [IL22 protein results in decreased abundance of Glucose] (PMID 26064446)
- fucoxanthin inhibits the reaction [Glucose results in decreased expression of IL23R mRNA] (PMID 33448797)
- fucoxanthin inhibits the reaction [Glucose results in decreased expression of IL24 mRNA] (PMID 33448797)
- [lard co-treated with Cholesterol, Dietary co-treated with Dietary Sucrose co-treated with Fructose co-treated with Glucose co-treated with Glyphosate] results in increased expression of IL27 mRNA (PMID 37567420)
- [lard co-treated with Cholesterol, Dietary co-treated with Dietary Sucrose co-treated with Fructose co-treated with Glucose] results in decreased expression of IL31RA mRNA (PMID 37567420)
- 2-chloro-4'-methoxychalcone inhibits the reaction [Glucose results in increased expression of IL6 mRNA] (PMID 21988173)
- 3-((6-(2-methoxyphenyl)pyrimidin-4-yl)amino)phenyl)methane sulfonamide inhibits the reaction [Glucose results in increased expression of IL6 mRNA] (PMID 33631230)
- 3-((6-(2-methoxyphenyl)pyrimidin-4-yl)amino)phenyl)methane sulfonamide inhibits the reaction [Glucose results in increased secretion of IL6 protein] (PMID 33631230)
- atractylenolide III inhibits the reaction [[Oxygen deficiency co-treated with Glucose deficiency] results in increased expression of IL6 protein] (PMID 39326406)
- Edaravone inhibits the reaction [[Oxygen deficiency co-treated with Glucose deficiency] results in increased expression of IL6 protein] (PMID 39326406)
- Fatty Acids, Nonesterified promotes the reaction [Glucose results in increased expression of IL6 protein] (PMID 39059604)
- [Glucose co-treated with lipopolysaccharide, Escherichia coli O111 B4] results in increased secretion of IL6 protein (PMID 29753610)
- IL6 protein inhibits the reaction [[[Oxygen deficiency co-treated with Glucose deficiency] co-treated with Oxygen] inhibits the reaction [IL6RA protein binds to IL6ST protein]] (PMID 21940958)
- IL6 protein inhibits the reaction [[[Oxygen deficiency co-treated with Glucose deficiency] co-treated with Oxygen] results in decreased expression of SOD2 protein] (PMID 21940958)
- IL6 protein inhibits the reaction [[[Oxygen deficiency co-treated with Glucose deficiency] co-treated with Oxygen] results in decreased phosphorylation of STAT3 protein] (PMID 21940958)
- jujuboside A inhibits the reaction [Fatty Acids, Nonesterified promotes the reaction [Glucose results in increased expression of IL6 protein]] (PMID 39059604)
- [Oxygen deficiency co-treated with Glucose deficiency] results in increased expression of IL6 protein (PMID 39326406)
- Silymarin inhibits the reaction [[Glucose co-treated with lipopolysaccharide, Escherichia coli O111 B4] results in increased secretion of IL6 protein] (PMID 29753610)
- [[Oxygen deficiency co-treated with Glucose deficiency] co-treated with Oxygen] inhibits the reaction [IL6RA protein binds to IL6ST protein] (PMID 21940958)
- [[[Oxygen deficiency co-treated with Glucose deficiency] co-treated with Oxygen] inhibits the reaction [IL6RA protein binds to IL6ST protein]] promotes the reaction [IL6ST protein binds to and results in increased phosphorylation of STAT3 protein] (PMID 21940958)
- [[Oxygen deficiency co-treated with Glucose deficiency] co-treated with Oxygen] results in increased oxidation of IL6RA protein (PMID 21940958)
- [[Oxygen deficiency co-treated with Glucose deficiency] co-treated with Oxygen] results in increased oxidation of IL6ST protein (PMID 21940958)
- 2-(4-morpholinyl)-8-phenyl-4H-1-benzopyran-4-one inhibits the reaction [triphenyl phosphate promotes the reaction [INS protein results in increased import of Glucose]] (PMID 28163246)
- 3,4,3',4'-tetrachlorobiphenyl inhibits the reaction [INS protein results in increased uptake of Glucose] (PMID 24231106)
- bisphenol A promotes the reaction [Glucose results in increased secretion of INS protein] (PMID 28774890)
- INS protein results in increased uptake of Glucose (PMID 24231106)
- MIR338 mRNA affects the reaction [Glucose results in increased secretion of INS protein] (PMID 28774890)
- PDX1 protein affects the reaction [bisphenol A promotes the reaction [Glucose results in increased secretion of INS protein]] (PMID 28774890)
- perfluorooctane sulfonic acid promotes the reaction [INS protein results in increased uptake of Glucose] (PMID 26548598)
- Resveratrol inhibits the reaction [3,4,3',4'-tetrachlorobiphenyl inhibits the reaction [INS protein results in increased uptake of Glucose]] (PMID 24231106)
- triphenyl phosphate promotes the reaction [INS protein results in increased import of Glucose] (PMID 28163246)
- 1-(6-((3-methoxyestra-1,3,5(10)-trien-17-yl)amino)hexyl)-1H-pyrrole-2,5-dione inhibits the reaction [[4-(3-3,4-p-menthadien-(1,8)-yl)olivetol co-treated with Glucose] results in increased secretion of INS1 protein] (PMID 31054273)
- 1-(6-((3-methoxyestra-1,3,5(10)-trien-17-yl)amino)hexyl)-1H-pyrrole-2,5-dione inhibits the reaction [[O-1602 compound co-treated with Glucose] results in increased secretion of INS1 protein] (PMID 31054273)
- 2-(4-morpholinyl)-8-phenyl-4H-1-benzopyran-4-one inhibits the reaction [BLX 1002 promotes the reaction [Glucose results in increased secretion of INS1 protein]] (PMID 19052259)
- 2-(4-morpholinyl)-8-phenyl-4H-1-benzopyran-4-one inhibits the reaction [INS1 protein results in increased uptake of Glucose] (PMID 25543134)
- 2-(4-morpholinyl)-8-phenyl-4H-1-benzopyran-4-one inhibits the reaction [mono-(2-ethylhexyl)phthalate promotes the reaction [INS1 protein results in increased uptake of Glucose]] (PMID 25543134)
- 3-Pyridinecarboxylic acid, 1,4-dihydro-2,6-dimethyl-5-nitro-4-(2-(trifluoromethyl)phenyl)-, Methyl ester inhibits the reaction [arsenite inhibits the reaction [Glucose results in increased secretion of INS1 protein]] (PMID 31332465)
- 3-Pyridinecarboxylic acid, 1,4-dihydro-2,6-dimethyl-5-nitro-4-(2-(trifluoromethyl)phenyl)-, Methyl ester inhibits the reaction [dimethylarsinous acid inhibits the reaction [Glucose results in increased secretion of INS1 protein]] (PMID 31332465)
- 3-Pyridinecarboxylic acid, 1,4-dihydro-2,6-dimethyl-5-nitro-4-(2-(trifluoromethyl)phenyl)-, Methyl ester inhibits the reaction [methylarsonite inhibits the reaction [Glucose results in increased secretion of INS1 protein]] (PMID 31332465)
- 3-Pyridinecarboxylic acid, 1,4-dihydro-2,6-dimethyl-5-nitro-4-(2-(trifluoromethyl)phenyl)-, Methyl ester promotes the reaction [Glucose results in increased secretion of INS1 protein] (PMID 31332465)
- [4-(3-3,4-p-menthadien-(1,8)-yl)olivetol co-treated with Glucose] results in increased secretion of INS1 protein (PMID 31054273)
- 7-Ala-angiotensin (1-7) promotes the reaction [Glucose results in increased secretion of INS1 protein] (PMID 28559246)
- 7-methyl-5-(1-((3-(trifluoromethyl)phenyl)acetyl)-2,3-dihydro-1H-indol-5-yl)-7H-pyrrolo(2,3-d)pyrimidin-4-amine inhibits the reaction [Acrolein inhibits the reaction [Glucose results in increased secretion of INS1 protein]] (PMID 34813903)
- 7-methyl-5-(1-((3-(trifluoromethyl)phenyl)acetyl)-2,3-dihydro-1H-indol-5-yl)-7H-pyrrolo(2,3-d)pyrimidin-4-amine inhibits the reaction [Arsenic Trioxide inhibits the reaction [Glucose results in increased secretion of INS1 protein]] (PMID 29111283)
- 8-bromo-cyclic-ADP-ribose inhibits the reaction [imeglimin promotes the reaction [Glucose results in increased secretion of INS1 protein]] (PMID 34523242)
- Acetylcysteine inhibits the reaction [tributyltin promotes the reaction [Glucose results in increased secretion of INS1 protein]] (PMID 28180948)
- Acrolein inhibits the reaction [Glucose results in increased secretion of INS1 protein] (PMID 34813903)
- Adenosine Triphosphate inhibits the reaction [Glucose results in increased secretion of INS1 protein] (PMID 10535451)
- Akt-I-1,2 compound inhibits the reaction [INS1 protein results in increased uptake of Glucose] (PMID 25543134)
- Akt-I-1,2 compound inhibits the reaction [mono-(2-ethylhexyl)phthalate promotes the reaction [INS1 protein results in increased uptake of Glucose]] (PMID 25543134)
- angiotensin I (1-7) promotes the reaction [Glucose results in increased secretion of INS1 protein] (PMID 28559246)
- [arachidonyl-2-chloroethylamide co-treated with Glucose] results in increased secretion of INS1 protein (PMID 30761839)
- Arecoline inhibits the reaction [INS1 protein results in increased uptake of Glucose] (PMID 20406654)
- Arsenic Trioxide inhibits the reaction [Estradiol promotes the reaction [Glucose results in increased secretion of INS1 protein]] (PMID 25859628)
- Arsenic Trioxide inhibits the reaction [Glucose results in increased secretion of INS1 protein] (PMID 29111283)
- Arsenic Trioxide promotes the reaction [Estrogens deficiency inhibits the reaction [Glucose results in increased secretion of INS1 protein]] (PMID 25859628)
- arsenite inhibits the reaction [3-Pyridinecarboxylic acid, 1,4-dihydro-2,6-dimethyl-5-nitro-4-(2-(trifluoromethyl)phenyl)-, Methyl ester promotes the reaction [Glucose results in increased secretion of INS1 protein]] (PMID 31332465)
- arsenite inhibits the reaction [Glucose results in increased secretion of INS1 protein] (PMID 31332465)
- arsenite inhibits the reaction [INS1 protein results in increased uptake of Glucose] (PMID 15276423, 17520061)
- Benzamides promotes the reaction [INS1 protein results in increased uptake of Glucose] (PMID 28242381)
- bisphenol A inhibits the reaction [Glucose results in increased secretion of INS1 protein] (PMID 26512966)
- bisphenol A inhibits the reaction [INS1 protein results in increased metabolism of Glucose] (PMID 26942597)
- bisphenol A promotes the reaction [Glucose results in increased secretion of INS1 protein] (PMID 35457000)
- bisphenol S inhibits the reaction [Glucose results in increased secretion of INS1 protein] (PMID 35457000)
- BL 11282 promotes the reaction [Glucose results in increased secretion of INS1 protein] (PMID 15028607, 17922229)
- BLX 1002 promotes the reaction [Glucose results in increased secretion of INS1 protein] (PMID 19052259)
- Bumetanide inhibits the reaction [SLC12A2 gene mutant form promotes the reaction [Glucose results in increased secretion of INS1 protein]] (PMID 22872759)
- [Cadmium Chloride results in increased abundance of Cadmium] inhibits the reaction [Glucose results in increased secretion of INS1 protein] (PMID 33038468)
- [Carbachol co-treated with Glucose] results in increased secretion of INS1 protein (PMID 30761839)
- celastrol affects the reaction [[Dietary Fats affects the susceptibility to INS1 protein] which affects the oxidation of Glucose] (PMID 35679966)
- celastrol affects the reaction [[Dietary Fats affects the susceptibility to INS1 protein] which affects the uptake of Glucose] (PMID 35679966)
- [Chromium Compounds co-treated with Vanadates] promotes the reaction [INS1 protein results in increased uptake of Glucose] (PMID 16842748)
- Chromium Compounds promotes the reaction [INS1 protein results in increased uptake of Glucose] (PMID 16842748)
- [Chromium co-treated with Vanadates] promotes the reaction [INS1 protein results in increased uptake of Glucose] (PMID 16842748)
- Chromium promotes the reaction [INS1 protein results in increased uptake of Glucose] (PMID 15516700, 16842748)
- cis-9, trans-11-conjugated linoleic acid promotes the reaction [INS1 protein affects the transport of Glucose] (PMID 17327424)
- cobaltiprotoporphyrin inhibits the reaction [Methylprednisolone inhibits the reaction [Glucose results in increased secretion of INS1 protein]] (PMID 15919478)
- Colforsin promotes the reaction [Glucose results in increased secretion of INS1 protein] (PMID 37217659)
- copper bis(3,5-diisopropylsalicylate) inhibits the reaction [SOD1 gene mutant form inhibits the reaction [Glucose results in increased secretion of INS1 protein]] (PMID 23795780)
- Cytochalasin B inhibits the reaction [INS1 protein results in increased uptake of Glucose] (PMID 25543134)
- Cytochalasin B inhibits the reaction [mono-(2-ethylhexyl)phthalate promotes the reaction [INS1 protein results in increased uptake of Glucose]] (PMID 25543134)
- Dexamethasone inhibits the reaction [Glucose results in increased secretion of INS1 protein] (PMID 25851902)
- [Dietary Fats affects the susceptibility to INS1 protein] which affects the oxidation of Glucose (PMID 35679966)
- [Dietary Fats affects the susceptibility to INS1 protein] which affects the uptake of Glucose (PMID 35679966)
- Diethylhexyl Phthalate inhibits the reaction [Glucose results in increased secretion of INS1 protein] (PMID 35457000)
- dimethylarsine analog inhibits the reaction [INS1 protein results in increased uptake of Glucose] (PMID 15276423)
- dimethylarsinous acid inhibits the reaction [3-Pyridinecarboxylic acid, 1,4-dihydro-2,6-dimethyl-5-nitro-4-(2-(trifluoromethyl)phenyl)-, Methyl ester promotes the reaction [Glucose results in increased secretion of INS1 protein]] (PMID 31332465)
- dimethylarsinous acid inhibits the reaction [Glucose results in increased secretion of INS1 protein] (PMID 31332465)
- DX600 peptide inhibits the reaction [angiotensin I (1-7) promotes the reaction [Glucose results in increased secretion of INS1 protein]] (PMID 28559246)
- DX600 peptide promotes the reaction [Glucose results in increased secretion of INS1 protein] (PMID 28559246)
- ebselen inhibits the reaction [SOD1 gene mutant form inhibits the reaction [Glucose results in increased secretion of INS1 protein]] (PMID 23795780)
- ebselen promotes the reaction [Glucose results in increased secretion of INS1 protein] (PMID 23795780)
- Estradiol inhibits the reaction [Arsenic Trioxide promotes the reaction [Estrogens deficiency inhibits the reaction [Glucose results in increased secretion of INS1 protein]]] (PMID 25859628)
- Estradiol inhibits the reaction [Estrogens deficiency inhibits the reaction [Glucose results in increased secretion of INS1 protein]] (PMID 25859628)
- Estradiol inhibits the reaction [INS1 protein results in increased transport of Glucose] (PMID 18615583)
- Estradiol promotes the reaction [Glucose results in increased secretion of INS1 protein] (PMID 25859628)
- Estrogens deficiency inhibits the reaction [Glucose results in increased secretion of INS1 protein] (PMID 25859628)
- Exenatide inhibits the reaction [FR900359 inhibits the reaction [Glucose results in increased secretion of INS1 protein]] (PMID 37217659)
- Exenatide promotes the reaction [Glucose results in increased secretion of INS1 protein] (PMID 37217659)
- ferrostatin-1 inhibits the reaction [Acrolein inhibits the reaction [Glucose results in increased secretion of INS1 protein]] (PMID 34813903)
- FR900359 inhibits the reaction [Exenatide promotes the reaction [Glucose results in increased secretion of INS1 protein]] (PMID 37217659)
- FR900359 inhibits the reaction [Glucose results in increased secretion of INS1 protein] (PMID 37217659)
- FR900359 inhibits the reaction [Palmitic Acid promotes the reaction [Glucose results in increased secretion of INS1 protein]] (PMID 37217659)
- FR900359 inhibits the reaction [TUG-469 promotes the reaction [Glucose results in increased secretion of INS1 protein]] (PMID 37217659)
- Fulvestrant inhibits the reaction [tributyltin promotes the reaction [Glucose results in increased secretion of INS1 protein]] (PMID 28180948)
- [Glucose co-treated with Amino Acids] results in increased secretion of INS1 protein (PMID 25205820)
- [Glucose co-treated with Dichlorodiphenyl Dichloroethylene] results in increased secretion of INS1 protein (PMID 34225579)
- [Glucose co-treated with INS1 protein] affects the expression of KAT6B mRNA (PMID 22951486)
- [Glucose co-treated with INS1 protein] affects the expression of KDM1B mRNA (PMID 22951486)
- [Glucose co-treated with INS1 protein] affects the expression of KDM4B mRNA (PMID 22951486)
- [Glucose co-treated with INS1 protein] affects the localization of PDX1 protein (PMID 11574405)
- Glyburide inhibits the reaction [Nanotubes, Carbon inhibits the reaction [Glucose results in increased secretion of INS1 protein]] (PMID 29658312)
- imeglimin promotes the reaction [Glucose results in increased secretion of INS1 protein] (PMID 34523242, 36977210)
- INS1 protein results in decreased abundance of Glucose (PMID 33253011)
- INS1 protein results in decreased chemical synthesis of Glucose (PMID 31170414)
- INS1 protein results in increased import of Glucose (PMID 20471953)
- INS1 protein results in increased metabolism of Glucose (PMID 22415589, 24577311, 26942597)
- INS1 protein results in increased transport of Glucose (PMID 18615583)
- INS1 protein results in increased uptake of Glucose (PMID 15276423, 15516700, 17520061)
- INS1 results in increased uptake of Glucose (PMID 18310442)
- isosteviol inhibits the reaction [Palmitic Acid inhibits the reaction [Glucose results in increased secretion of INS1 protein]] (PMID 22479612)
- kaempferol promotes the reaction [INS1 protein results in increased uptake of Glucose] (PMID 18262572)
- [LDLR gene mutant form results in increased susceptibility to Pravastatin] inhibits the reaction [Glucose results in increased secretion of INS1 protein] (PMID 26875785)
- [lead nitrate results in increased abundance of Lead] inhibits the reaction [Glucose results in increased secretion of INS1 protein] (PMID 33038468)
- mercaptosteroid 4 inhibits the reaction [Glucose results in increased secretion of INS1 protein] (PMID 25851902)
- mercaptosteroid 6 inhibits the reaction [Glucose results in increased secretion of INS1 protein] (PMID 25851902)
- [Mercuric Chloride results in increased abundance of Mercury] inhibits the reaction [Glucose results in increased secretion of INS1 protein] (PMID 33038468)
- methylarsine oxide inhibits the reaction [INS1 protein results in increased uptake of Glucose] (PMID 15276423)
- methylarsonite inhibits the reaction [3-Pyridinecarboxylic acid, 1,4-dihydro-2,6-dimethyl-5-nitro-4-(2-(trifluoromethyl)phenyl)-, Methyl ester promotes the reaction [Glucose results in increased secretion of INS1 protein]] (PMID 31332465)
- methylarsonite inhibits the reaction [Glucose results in increased secretion of INS1 protein] (PMID 31332465)
- Methylprednisolone inhibits the reaction [Glucose results in increased secretion of INS1 protein] (PMID 15919478)
- MME protein affects the reaction [angiotensin I (1-7) promotes the reaction [Glucose results in increased secretion of INS1 protein]] (PMID 28559246)
- [MME protein results in increased cleavage of angiotensin I (1-7)] affects the reaction [Glucose results in increased secretion of INS1 protein] (PMID 28559246)
- [molybdenum trioxide results in increased abundance of Molybdenum] inhibits the reaction [Glucose results in increased secretion of INS1 protein] (PMID 33038468)
- mono-(2-ethylhexyl)phthalate promotes the reaction [INS1 protein results in increased uptake of Glucose] (PMID 25543134)
- monomethylarsonic acid inhibits the reaction [INS1 protein results in increased uptake of Glucose] (PMID 17520061)
- Nanotubes, Carbon inhibits the reaction [Glucose results in increased secretion of INS1 protein] (PMID 29658312)
- naringin inhibits the reaction [Nanotubes, Carbon inhibits the reaction [Glucose results in increased secretion of INS1 protein]] (PMID 29658312)
- naringin promotes the reaction [Glucose results in increased secretion of INS1 protein] (PMID 29658312)
- nuciferine promotes the reaction [INS1 protein results in increased metabolism of Glucose] (PMID 24577311)
- [O-1602 compound co-treated with Glucose] results in increased secretion of INS1 protein (PMID 31054273)
- Ozone promotes the reaction [INS1 protein results in decreased abundance of Glucose] (PMID 33253011)
- Palmitic Acid inhibits the reaction [Glucose results in increased secretion of INS1 protein] (PMID 22479612)
- Palmitic Acid promotes the reaction [Glucose results in increased secretion of INS1 protein] (PMID 37217659)
- Particulate Matter promotes the reaction [Glucose results in increased secretion of INS1 protein] (PMID 31095431)
- perfluorooctane sulfonic acid inhibits the reaction [Glucose results in increased secretion of INS1 protein] (PMID 35457000)
- [Pertussis Toxin co-treated with FR900359] promotes the reaction [Glucose results in increased secretion of INS1 protein] (PMID 37217659)
- [Pertussis Toxin co-treated with Glucose] results in increased secretion of INS1 protein (PMID 37217659)
- Pioglitazone promotes the reaction [INS1 protein results in increased uptake of Glucose] (PMID 28242381)
- platyconic acid promotes the reaction [INS1 protein results in increased uptake of Glucose] (PMID 21847688)
- POMC inhibits the reaction [INS1 results in increased uptake of Glucose] (PMID 18310442)
- Potassium Chloride inhibits the reaction [FR900359 inhibits the reaction [Glucose results in increased secretion of INS1 protein]] (PMID 37217659)
- Potassium Chloride promotes the reaction [Glucose results in increased secretion of INS1 protein] (PMID 37217659)
- Progesterone inhibits the reaction [INS1 protein results in increased transport of Glucose] (PMID 18615583)
- pronuciferine promotes the reaction [INS1 protein results in increased metabolism of Glucose] (PMID 24577311)
- Quercetin promotes the reaction [INS1 protein results in increased uptake of Glucose] (PMID 18262572)
- Resveratrol inhibits the reaction [Acrolein inhibits the reaction [Glucose results in increased secretion of INS1 protein]] (PMID 34813903)
- Ro 32-0432 inhibits the reaction [tributyltin promotes the reaction [Glucose results in increased secretion of INS1 protein]] (PMID 28180948)
- Rosiglitazone inhibits the reaction [Acrolein inhibits the reaction [Glucose results in increased secretion of INS1 protein]] (PMID 34813903)
- Rosiglitazone promotes the reaction [INS1 protein results in increased metabolism of Glucose] (PMID 24577311)
- rutamarin promotes the reaction [INS1 protein results in increased uptake of Glucose] (PMID 22384078)
- Sildenafil Citrate promotes the reaction [INS1 protein results in increased import of Glucose] (PMID 20471953)
- SIRT3 protein inhibits the reaction [sodium arsenite inhibits the reaction [INS1 protein results in increased uptake of Glucose]] (PMID 25979314)
- SLC12A2 gene mutant form promotes the reaction [Glucose results in increased secretion of INS1 protein] (PMID 22872759)
- SLC30A3 results in increased susceptibility to [Glucose co-treated with INS1 protein] (PMID 18545258)
- SLC30A8 gene mutant form inhibits the reaction [Glucose results in increased secretion of INS1 protein] (PMID 19450229)
- SOD1 gene mutant form inhibits the reaction [Glucose results in increased secretion of INS1 protein] (PMID 23795780)
- SOD2 protein inhibits the reaction [sodium arsenite inhibits the reaction [INS1 protein results in increased uptake of Glucose]] (PMID 25979314)
